# small subunit ribosomal protein S13
KEGG ortholog K02952
Symbol: RP-S13, rpsM

[Pathways]
- Ribosome (map03010)

[Functional classification]
- KEGG Orthology (KO) > Brite Hierarchies > Protein families: genetic information processing > Ribosome
- Ribosome > Ribosomal proteins > Mitochondria/ Chloroplast > Small subunit
- Ribosome > Ribosomal proteins > Bacteria > Small subunit
- Ribosome > Ribosomal proteins > Archaea > Small subunit
- Ribosomal proteins [br01610.html] > Ribosomal proteins in prokaryotes and eukaryotes

[Genes in model organisms]
- Saccharomyces cerevisiae (budding yeast): SWS2
- Arabidopsis thaliana (thale cress): AT1G77750, EMB3137
- Escherichia coli K-12 MG1655: rpsM
- Bacillus subtilis subsp. subtilis 168: rpsM
- Schizosaccharomyces pombe (fission yeast): sws2
- Oryza sativa japonica (Japanese rice): 4333848, rps13
- Mycobacterium tuberculosis H37Rv: rpsM
- Pseudomonas aeruginosa PAO1: rpsM
- Synechocystis sp. PCC 6803: rps13

[Cross-references]
- COG: COG0099
- GO: 0022627

[References]
- Bubunenko M et al. Essentiality of ribosomal and transcription antitermination proteins analyzed by systematic gene replacement in Escherichia coli. J Bacteriol 189:2844-53 (2007) doi:10.1128/JB.01713-06
